# STK38L (serine/threonine kinase 38 like)

Organism: Homo sapiens
Source: iPTMnet

Substrates (phosphorylation sites) (1):
- STK38L (serine/threonine kinase 38 like): S282 (SIGNOR); S282 (UniProt); PMID 16314523, 15037617
